An enzyme

Reaction
  Selective cleavage of Arg!Ile bonds in factor VII to form factor VIIa and factor XI to form factor XIa

The enzyme described above: coagulation factor XIIa
EC 3.4.21.38
Class: Hydrolases > Acting on peptide bonds (peptidases) > Serine endopeptidases
Also called: Hageman factor (activated); blood-coagulation factor XIIf; activated beta blood-coagulation factor XII; prealbumin activator; Hageman factor beta-fragment; Hageman factor fragment HFf; blood-coagulation factor XIIabeta; prekallikrein activator; kallikreinogen activator

Comment
  Also activates plasminogen and plasma prokallikrein. Formed from the proenzyme, factor XII, by plasma kallikrein or factor XIIa. In peptidase family S1 (trypsin family)

Orthologs
  coagulation factor XII (Hageman factor) (F12, K01328): human F12

History
  EC 3.4.21.38 created 1981

References
  Fujikawa K and Davie EW. Human factor XII (Hageman factor). Methods Enzymol 80 Pt C:198-211 (1981) PMID:6918768
  Cho K et al. Active-site mapping of bovine and human blood coagulation serine proteases using synthetic peptide 4-nitroanilide and thio ester substrates. Biochemistry 23:644-50 (1984) PMID:6370301
  Que BG and Davie EW. Characterization of a cDNA coding for human factor XII (Hageman factor). Biochemistry 25:1525-8 (1986) PMID:3011063
  Fujikawa K. Bovine Hageman factor and its fragments. Methods Enzymol 163:54-68 (1988) PMID:3237089
  Silverberg M and Kaplan AP. Human Hageman factor and its fragments. Methods Enzymol 163:68-80 (1988) PMID:3237092
